Ortholog: carboxypeptidase Q
KEGG ortholog K01302
Symbol: CPQ
EC: 3.4.17.-

## Functional classification
KEGG Orthology (KO) > Brite Hierarchies > Protein families: metabolism > Peptidases and inhibitors
Peptidases and inhibitors > Metallo peptidases > Family M28: aminopeptidase Y family

## Genes in model organisms
Homo sapiens (human): CPQ
Mus musculus (house mouse): Cpq
Rattus norvegicus (rat): Cpq

## Cross-references
COG: COG2234

## References
Gingras R et al. Purification, cDNA cloning, and expression of a new human blood plasma glutamate carboxypeptidase homologous to N-acetyl-aspartyl-alpha-glutamate carboxypeptidase/prostate-specific membrane antigen. J Biol Chem 274:11742-50 (1999) doi:10.1074/jbc.274.17.11742
